Pathway figure: Core functions of the gut microbiota
Paper: Gut microbiota and pancreatic cancer: tumorigenesis, progression, and clinical applications. Chuxiong Cheng, et al. Cancer Biol Med. 2026 May 15;23(5). PMC13244306, F1
Candidate Homo sapiens genes, from OCR of the figure and alias matching: AHR, FFAR2, FFAR3

Caption: Core functions of the gut microbiota. (A) Neuroregulation: the gut microbiota engages in bidirectional communication with the nervous system. The gut microbiota influences brain function via the vagus nerve or by lipophilic bacterial metabolites, like SCFAs, crossing the BBB. Conversely, the nervous system can also participate in regulating the gut microbiota: EC cells secrete serotonin, which directly affects gut microbiota, especially spore-forming taxa; EC cells also regulate neural activities, such as visceral pain and anxiety. In addition, the sympathetic nerve releases norepinephrine, which impacts microbial colonization. (B) Nutrient metabolism: the gut microbiota possesses broad catabolic capacity. Glycoside hydrolases degrade cellulose and hemicellulose into monosaccharides; bacterial proteases convert undigested proteins into bioactive peptides and amino acids; bile salt hydrolases deconjugate bile salts, thereby altering lipid metabolism. In addition, some microbiota converts choline into TMA and some commensals contribute to vitamin B12 biosynthesis. (C) Immune modulation: the gut microbiota regulates immune homeostasis primarily through SCFAs. Butyrate exerts anti-inflammatory effects by inhibiting the NF-κB signaling pathway, suppressing pro-inflammatory cytokines and inducing epithelial HSPs. Acetate modulates inflammatory responses in monocytes via FFAR2 and FFAR3 activation. Propionate promotes neutrophil apoptosis through caspase-dependent mechanisms, leading to the formation of apoptotic cells. (D) Barrier maintenance: the gut microbiota is indispensable for sustaining intestinal barrier integrity. The gut microbiota influences the structure and composition of the mucus layer, thereby affecting the epithelial defense system. BBB, blood-brain barrier; EC cells, enterochromaffin cells; FFAR2, free fatty acid receptor 2; FFAR3, free fatty acid receptor 3; HSPs, heat shock proteins; NF-κB, nuclear factor kappa-light-chain-enhancer of activated B cells; SCFAs, short-chain fatty acids; TMA, trimethylamine. The scientific illustrations in this manuscript were created with MedPeer (medpeer.cn)
